Possible Homo sapiens genes, matched automatically to the figure's text: TF, SLC3A2, SLC7A11, KEAP1, GPX4, NQO1

Caption: Signaling pathway diagram of ferroptosis
Paper: Discovery of potential ferroptosis and osteoporosis biomarkers through TMT proteomics and bioinformatics analysis. Hui Su, et al. Biomed Eng Online. 2024;23(NA). PMC11585094, F7
Pathway figure: Potential ferroptosis and osteoporosis biomarkers through TMT proteomics and bioinformatics analysis
